Compound: Carboxyphosphonopyruvate
KEGG compound C17946

Properties:
* Formula: C4H5O7P
* Exact mass: 195.9773
* Mol weight: 196.05

Reactions:
* 1-Carboxyvinyl carboxyphosphonate <=> Carboxyphosphonopyruvate (R08868, EC 2.7.8.23)
* Carboxyphosphonopyruvate <=> 3-(Hydrohydroxyphosphoryl)pyruvate + CO2 (R08869, EC 2.7.8.23)

Cross-references:
* PubChem: 96024167
* ChEBI: 81402
